D-alanine degradation in Brucella melitensis biotype 2 (strain ATCC 23457)

Class: Amino-acid degradation

Sub-pathway: NH(3) and pyruvate from D-alanine
Step 1 of 1: D-amino acid dehydrogenase, gene dadA (BMEA_B0906), UniProt C0RM68, EC 1.4.99.-
  a D-alpha-amino acid + A + H2O = a 2-oxocarboxylate + AH2 + NH4(+) [RHEA:18125]
  Cofactors: FAD
  Function: Oxidative deamination of D-amino acids.
